SynGO synapse annotation of Fgb
Organism: Mus musculus
Type: Gene Ontology causal activity model
Rationale: The supplemental table S1 contains 1264 proteins identified in the PSD preparation (Synaptic junctional protein preparation). FIBB was found as Q8K0E8. Part of the fibrin matrix; currently a potential association with synapses is only based on several proteomic studies.. Experimental description: Briefly adult mouse brains (2-16 months, 20 animals, 10 g wet weight) were homogenized ... p. 915

Annotated activities:
1. activity of Fgb [cell fractionation, mass spectrometry: PMID 16452087]
   occurs in: synapse (part of brain) [PMID 16452087]

Gene products: Fgb